Gluconeogenesis in Candida glabrata (strain ATCC 2001 / BCRC 20586 / JCM 3761 / NBRC 0622 / NRRL Y-65 / CBS 138) (Yeast) (Nakaseomyces glabratus)

Class: Carbohydrate biosynthesis

Member: Phosphoenolpyruvate carboxykinase (ATP), gene PCK1 (CAGL0H06633g), UniProt Q6FRR0, EC 4.1.1.49
  oxaloacetate + ATP = phosphoenolpyruvate + ADP + CO2 [RHEA:18617]
Member: Triosephosphate isomerase, gene TPI1 (CAGL0H08327g), UniProt Q6FRI3, EC 5.3.1.1
  D-glyceraldehyde 3-phosphate = dihydroxyacetone phosphate [RHEA:18585]
